Organism: Escherichia coli (strain K12 / DH10B)

Sub-pathway: 4-amino-4-deoxy-alpha-L-arabinose undecaprenyl phosphate from UDP-4-deoxy-4-formamido-beta-L-arabinose and undecaprenyl phosphate
Step 1 of 2: Undecaprenyl-phosphate 4-deoxy-4-formamido-L-arabinose transferase, gene arnC (ECDH10B_2414), UniProt B1X8W7, EC 2.4.2.53
  UDP-4-deoxy-4-formamido-beta-L-arabinose + di-trans,octa-cis-undecaprenyl phosphate = 4-deoxy-4-formamido-alpha-L-arabinopyranosyl di-trans,octa-cis-undecaprenyl phosphate + UDP [RHEA:27722]
  Location: Cell inner membrane; Multi-pass membrane protein
  Function: Catalyzes the transfer of 4-deoxy-4-formamido-L-arabinose from UDP to undecaprenyl phosphate. The modified arabinose is attached to lipid A and is required for resistance to polymyxin and cationic antimicrobial peptides.
  Evidence for the pathway: by sequence model
Step 2 of 2: Probable 4-deoxy-4-formamido-L-arabinose-phosphoundecaprenol deformylase ArnD, gene arnD (ECDH10B_2416), UniProt B1X8W9, EC 3.5.1.n3
  4-deoxy-4-formamido-alpha-L-arabinopyranosyl di-trans,octa-cis-undecaprenyl phosphate + H2O = 4-amino-4-deoxy-alpha-L-arabinopyranosyl di-trans,octa-cis-undecaprenyl phosphate + formate [RHEA:27734]
  Evidence for the pathway: by sequence model

Pathway: 4-amino-4-deoxy-alpha-L-arabinose undecaprenyl phosphate biosynthesis (glycolipid biosynthesis) in Escherichia coli (strain K12 / DH10B).
